SLAMF receptors modulate cancer progression
SLAMF receptors: key regulators of tumor progression and emerging targets for cancer immunotherapy. Jia Li, et al. Mol Cancer. 2025;24(NA). PMC12084948, F4

SLAMF receptors modulate cancer progression. The regulatory roles of SLAMF receptors in cancer depend on both the specific types of SLAMF receptors and the type of cancer. a The homophilic interaction of SLAMF3 between leukemia cells and T cells contributes to activating T cells, and the SLAMF2-SLAMF4 interaction between them initiates cytotoxic anti-tumor effects mediated by T cells. However, the homophilic interaction of SLAMF7 between NK cells and leukemia cells inhibits the tumor killing effects mediated by NK cells. Moreover, SLAMF5 expressed on leukemia cells promote tumor progression by upregulating the PD-1 expression on effective T cells as well as the PD-L1 expression on leukemia cells. b The homophilic interaction of SLAMF7 between NK cells and MM cells or T cells and MM cells inhibits the anti-tumor responses mediated by NK cells or T cells. SLAMF3 expressed on MM cells also promotes tumor progression by activating the RASAL3-RAS-Erk signaling pathway. Moreover, other immune cells infiltrated in TME contributes to MM progression. SLAMF7+Treg cells can inhibit the function of T cells, and SLAMF5+MDSCs can induce immunosuppressive signaling pathways. c The interaction of SLAMF4 and SLAMF2 expressed on NK cells and lymphoma cells respectively enhance the anti-tumor effects mediated by NK cells. In addition, the activation of SLAMF8 expressed on lymphoma cells promote cancer progression, but the specific mechanisms are unknown. d In CRC, the interaction of SLAMF4 and SLAMF2 between NK cells and target tumor cells enhances cytotoxic effects. However, SLAMF8+macrophages and SLAMF4+MDSCs promote tumor progression. e The homophilic combination of SLAMF3 expressed on HCC cells and adjacent hepatocytes can promote tumor apoptosis while inhibiting cancer progression. Moreover, SLAMF7+ macrophages can inhibit MAPK-ATF-2-mediated CCL2 production, which further inhibit the formation and migration of type 2 macrophages. In contrast, the SLAMF2 stimulated by growth differentiation factor 15 can promote tumor progression by inhibiting ERK-AP-1 signaling pathway. f The combination of SLAMF4 and SLAMF2 respectively expressed on NK cells and melanoma cells enhances killing effects, which can be impaired by their homophilic SLAMF7 combination. The red lines represent the positive roles of SLAMF receptors in inhibiting cancer progression, while the purple lines indicate their negative roles in cancer progression. Abbreviation: MM, multiple myeloma; HCC, hepatocellular carcinoma; NSCLC, non-small cell lung cancer; CRC, colorectal cancer; PD-1, programmed cell death protein-1; PD-L1, programmed cell death protein-1-ligand-1; Treg, regulatory T; MDSC, myeloid-derived suppressor cell; RAS, rat sarcoma; RASAL3, RAS protein activator like 3; ERK, extracellular signal-regulated kinase; AP-1, activator protein 1; MAPK, mitogen-activated protein kinase; ATF-2, activating transcription factor 2; CCL, C–C motif chemokine ligand 2. The figure is created with BioRender.com

Automatic matches of the figure's words to Homo sapiens gene names (unchecked): SLAMF7, SLAMF8, NDUFA13, CCL2
